Reaction: hydrogencarbonate [side 1] + S-glutathionyl-ethacrynic-acid [side 1] + dopamine [side 2] = hydrogencarbonate [side 2] + S-glutathionyl-ethacrynic-acid [side 2] + dopamine [side 1]
Mass and charge balanced. Transport between compartments.
Compounds:
- hydrogencarbonate (MNXM1094693; chebi:17544), CHO3, charge -1, SMILES [H]OC(=O)[O-]
- S-glutathionyl-ethacrynic-acid (MNXM162248; biggM:HC02201), C23H27Cl2N3O9S, charge 0, SMILES C=C(CC)C(=O)C1=C(Cl)C(Cl)=C(OCC(=O)SC[C@H](NC(=O)CC[C@H](N)C(=O)O)C(=O)NCC(=O)O)C=C1
- dopamine (MNXM205; chebi:59905), C8H12NO2, charge 1, SMILES [NH3+]CCC1=CC=C(O)C(O)=C1

The same reaction in each source database:
- BiGG: Bicarbonate [cytosol] + Dopamine [extracellular] + S-glutathionyl-ethacrynic-acid [cytosol] = Bicarbonate [extracellular] + Dopamine [cytosol] + S-glutathionyl-ethacrynic-acid [extracellular]

Names: Resistance-Nodulation-Cell Division (RND)
EC numbers: 2.A.60.1.14
Source identifiers: BiGG r2496
MetaNetX MNXR106311
